MetaCyc pathway: mucin core 1 and core 2 O-glycosylation

10 reactions in ModelSEED biochemistry, ordered through shared intermediates.

1. rxn17506 | glycoprotein-N-acetylgalactosamine 3-beta-galactosyltransferase | UDP-galactose + CPD-8573 <=> UDP + H+ + BETA-D-GALACTOSYL-ETCETERA-GALACTOSAMINY | EC 2.4.1.122
2. rxn17493 | uridine diphosphoacetylglucosamine-mucin beta-(1->6)-acetylglucosaminyltransferase | UDP-N-acetylglucosamine + BETA-D-GALACTOSYL-ETCETERA-GALACTOSAMINY <=> UDP + H+ + GALACTOSYL-BETA-GALACTOSAMINYL-R | EC 2.4.1.102
3. rxn17526 | beta-1,3-galactosyl-O-glycosyl-glycoprotein beta-1,3-N-acetylglucosaminyltransferase | UDP-N-acetylglucosamine + GALACTOSYL-BETA-GALACTOSAMINYL-R <=> UDP + H+ + N-ACETYL-ETCETERA-GALACTOSAMINYL-R | EC 2.4.1.146
4. rxn17596 | polypeptide-N-acetylgalactosamine transferase | UDP-N-acetyl-D-galactosamine + POLYPEPTIDE <=> UDP + N-ACETYL-D-GALACTOSAMINYL-POLYPEPTIDE | EC 2.4.1.41
5. rxn46860 | unnamed reaction | UDP-GalNAc + Glycoprotein-L-serine-or-L-threonine <=> UDP + H+ + D-Gal-NAc--Glycoproteins | EC 2.4.1.41
6. rxn44958 | unnamed reaction | D-Gal-NAc--Glycoproteins + UDP-D-galactopyranose <=> UDP + H+ + Core1
7. rxn40802 | unnamed reaction | UDP-N-acetylglucosamine + Core1 <=> UDP + H+ + Core2 | EC 2.4.1.102
8. rxn41203 | unnamed reaction | UDP-N-acetylglucosamine + Core2 <=> UDP + H+ + N-ACETYL-ETCETERA-GALACTOSAMINYL-R | EC 2.4.1.146
9. rxn17633 | CMP-N-acetylneuraminate:beta-D-galactoside alpha-(2->3)-N-acetylneuraminyl-transferase | CMP-N-acetylneuraminate + BETA-D-GALACTOSYL-ETCETERA-GALACTOSAMINY <=> CMP + H+ + alpha-N-Acetylneuraminyl-2,3-beta-D-galactosyl-1,3-N-acetyl-alpha-D- galactosaminyl-R | EC 2.4.99.4
10. rxn45579 | unnamed reaction | CMP-N-acetylneuraminate + Core1 <=> CMP + H+ + alpha-N-Acetylneuraminyl-2,3-beta-D-galactosyl-1,3-N-acetyl-alpha-D- galactosaminyl-R

Classes: Protein Glycosylation; Protein Modification; Glycan Biosynthesis; Macromolecule Modification; Glycan Pathways; Carbohydrate Biosynthesis